Complex: Mitotic spindle assembly checkpoint Mad1 complex
Organism: Homo sapiens
Complex Portal accession: CPX-82
Assembly: Homodimer

Downstream component of the kinetochore-targeting hierarchy. Stimulates assembly of the mitotic checkpoint complex which prevents premature chromosome segregation until all kinetochores have obtained connections to spindle microtubules.

Properties: molecular mass: approximately 35kDa

Gene Ontology: kinetochore binding (GO:0043515); mitotic spindle assembly checkpoint (GO:0007094); MAD1 complex (GO:1990706)

Components:
- MAD1L1 (Mitotic spindle assembly checkpoint protein MAD1, UniProt Q9Y6D9), 2 copies

PDB structures: 4dzo
Evidence: physical interaction evidence used in manual assertion (ECO:0000353); intact:EBI-15980369
References: PMID 22898774